SF1 (splicing factor 1)
Homo sapiens, PhosphoSitePlus regulatory sites

Protein type: RNA splicing; RNA-binding; Spliceosome; Transcription, coactivator/corepressor
UniProt: Q15637

Modified sites with a known effect (3):
- S20 phosphorylation: PSKKRKRsRWNQDTM | domain SF1-HH | function: protein conformation | process: RNA splicing, altered | protein binding: U2AF1 (disrupted) | note: The structure of the complex suggests that a combination of steric interference and unfavorable electrostatic contacts of the phosphorylated S20 with the negatively charged helix A in U2AF-RMM3/SF1. | PMID 12718882
- S80 phosphorylation: PPNPEDRsPSPEPIY | domain SF1-HH | function: molecular association, regulation | process: RNA splicing, altered | protein binding: U2AF2 (induced) | note: facilitates formation of the SF1-U2AF-RNA complex | PMID 16420481
- S82 phosphorylation: NPEDRSPsPEPIYNS | domain SF1-HH | function: molecular association, regulation | process: RNA splicing, altered | protein binding: U2AF2 (induced) | note: facilitates formation of the SF1-U2AF-RNA complex | PMID 16420481
